A biochemical reaction

Equation:
ATP + FMN <=> Diphosphate + FAD

Compounds:
ATP (C00002, C10H16N5O13P3)
Diphosphate (C00013, H4P2O7)
FAD (C00016, C27H33N9O15P2)
FMN (C00061, C17H21N4O9P)

Substrate-product pairs:
FAD / FMN (RC00002)

Pathways:
Riboflavin metabolism (map00740)
Metabolic pathways (map01100)
Biosynthesis of secondary metabolites (map01110)
Biosynthesis of cofactors (map01240)

Modules:
Riboflavin biosynthesis, plants and bacteria, GTP => riboflavin/FMN/FAD (M00125)
Riboflavin biosynthesis, fungi, GTP => riboflavin/FMN/FAD (M00911)

Name of this reaction: ATP:FMN adenylyltransferase
KEGG reaction R00161

Enzymes:
FAD synthase (EC 2.7.7.2)

Orthologs:
FAD synthetase (FLAD1, K00953): human FLAD1; budding yeast FAD1
riboflavin kinase / FMN adenylyltransferase (ribF, K11753): E. coli ribF
FAD synthetase (ribL, K14656)
FAD synthetase (RIBF, K22949): Arabidopsis AT5G08340, AT5G23330

Cross-references:
RHEA: 17240
